The Phosphate Permease (Pho1) Family (TC 2.A.94)

Transporter Classification Database family. Class 2: Electrochemical Potential-driven Transporters; subclass 2.A: Porters (uniporters, symporters, antiporters). Superfamily: IT Superfamily.

Pho1 of A. thaliana (TC# 2.A.94.1.1) is a member of the PHO1 family (11 paralogues in A. thaliana). It functions in inorganic phosphate transport and homeostasis. Pho1 catalyzes efflux of phosphate from epidermal and cortical cells into the xylem (Quaghebeur and Rengel, 2004; Stefanovic et al., 2007). The SPX superfamily domain is an N-terminal soluble domain. These proteins belong to the EXS (Erd1/Xpr1/Syg1) superfamily. Recently it has been suggested that XPR1 is a regulator of cellular phosphate homeostasis rather than a Pi exporter (Burns et al. 2024).

Erd1 (TC# 2.A.94.1.7) is a member of the Pho1 family and is of 362 aas possibly with 7 TMSs in a 1 + 2 + 3 + 1 TMS arrangement, where the first 3 TMSs are stronly hydrophobic, but the last 4 are only moderately hydrophobic. It is required for the retention of luminal endoplasmic reticulum/Golgi proteins and affects glycoprotein processing in the Golgi apparatus. Protein glycosylation in the Golgi is a sequential process that requires proper distribution of transmembrane glycosyltransferases in the appropriate Golgi compartments. Some of the cytosolic machinery required for the steady-state localization of some Golgi enzymes is known. Erd1 facilitates Golgi glycosyltransferase recycling by directly interacting with both the Golgi enzymes and the cytosolic receptor, Vps74 (Q06385) (Sardana et al. 2021). Loss of Erd1 function results in mislocalization of Golgi enzymes to the vacuole/lysosome. Thus, Erd1 forms an integral part of the recycling machinery and ensures productive recycling of several early Golgi enzymes as well as how the localization of Golgi glycosyltransferases is spatially and temporally regulated.

The generalized reaction catalyzed by Pho1 is:

Pi (cells) → Pi (xylem)